Pathway figure: Active Estrogen–Succinate Metabolism Promotes Heme Accumulation and Increases the Proliferative and Invasive Potential of Endometrial Cancer Cells
Paper: Active Estrogen–Succinate Metabolism Promotes Heme Accumulation and Increases the Proliferative and Invasive Potential of Endometrial Cancer Cells. Jia-Jing Lu, et al. Biomolecules. 2023 Jul;13(7):1097. PMC10377129, F9
Candidate Homo sapiens genes, from OCR of the figure and alias matching: NCOA1, SDHB, ALAS1, SLC25A38

Caption: The mechanisms of estrogen–succinate–heme metabolism in uterine endometrial cancer. (1) Estrogen can inhibit SDHB expression through the PPARγ-SP1-UBC pathway, promoting the accumulation of succinate in UEC. The abnormal accumulation of succinate promotes heme synthesis and upregulates ER levels, especially those of ERβ. (2) Estrogen activates the expression of NCOA1 mainly through ERβ, increasing the synthesis of ALAS1. (3) Glycine can be transported into the mitochondria under the mediation of SLC25A38 and eventually participate in heme biosynthesis. Estrogen and succinate synergistically increase the accumulation of free heme, which promotes the proliferation and invasiveness of cells, accelerating the progression of UEC. SDHB: succinate dehydrogenase B; PPARγ: peroxisome proliferator-activated receptor γ; SP1: specificity protein 1; UBC: ubiquitin C; UEC: uterine endometrial cancer; ER: estrogen receptor; NCOA1: nuclear receptor coactivator 1; ALAS1: aminolevulinate delta synthase 1; SLC25A38: solute carrier family 25 A38.
